MYH14: innate immunity interactions
Curated in InnateDB. Organism: Homo sapiens.

SUZ12 interacts with MYH14 (physical association). anti bait coimmunoprecipitation, epithelial cell, prostate gland, PMID 24457600; affinity chromatography technology, PMID 24457600
Ubiquitination reaction involving MYH14 and UBB (ubiquitination reaction). ubiquitinase assay, T cell, T-lymphocyte cell line, PMID 24816145